One subsystem of iUMN146_1321, a genome-scale metabolic model of Escherichia coli UM146: 8 reactions and 4 genes.

1. Glucosyltransferase I LPS R1 core synthesis
   R1 glucosyl inner core oligosaccharide lipid A with laurate + UDPglucose => R1 glucosyl glucosyl inner core oligosaccharide lipid A with laurate + H+ + UDP  (cytosol)
   Genes: waaV

2. Galactosyltransferase I  LPS R1 core synthesis
   R1 glucosyl glucosyl glucosyl inner core oligosaccharide lipid A with laurate + UDPgalactose => R1 galactosyl glucosyl glucosyl glucosyl inner core oligosaccharide lipid A with laurate + H+ + UDP  (cytosol)
   Genes: UM146_18295

3. Galactosyltransferase II  LPS R1 core synthesis
   R1 galactosyl glucosyl glucosyl glucosyl inner core oligosaccharide lipid A with laurate + UDPgalactose => Core oligosaccharide lipid A with laurate + H+ + UDP  (cytosol)
   Genes: UM146_18285

4. LPS heptose kinase II  LPS core synthesis
   ATP + Heptosyl phospho heptosyl heptosyl kdo2 lipidA with laurate => ADP + H+ + R1 inner core oligosaccharide lipid A E coli with laurate  (cytosol)
   Genes: UM146_18290

5. LPS heptose kinase II  LPS core synthesis
   ATP + Heptosyl-phospho-heptosyl-heptosyl-kdo2-lipidA => ADP + H+ + R1 inner core oligosaccharide lipid A E coli  (cytosol)
   Genes: UM146_18290

6. Glucosyltransferase I LPS R1 core synthesis
   R1 glucosyl inner core oligosaccharide lipid A + UDPglucose => R1 glucosyl glucosyl inner core oligosaccharide lipid A + H+ + UDP  (cytosol)
   Genes: waaV

7. Galactosyltransferase I  LPS R1 core synthesis
   R1 glucosyl glucosyl glucosyl inner core oligosaccharide lipid A + UDPgalactose => R1 galactosyl glucosyl glucosyl glucosyl inner core oligosaccharide lipid A + H+ + UDP  (cytosol)
   Genes: UM146_18295

8. Galactosyltransferase II  LPS R1 core synthesis
   R1 galactosyl glucosyl glucosyl glucosyl inner core oligosaccharide lipid A + UDPgalactose => Core oligosaccharide lipid A + H+ + UDP  (cytosol)
   Genes: UM146_18285

Subsystem: Lipopolysaccharide Biosynthesis,  Recycling